CSK
Mus musculus, iPTMnet

Note: the organism is that of the substrates

Substrates (phosphorylation sites) (3):
- Src (src proto-oncogene, non-receptor tyrosine kinase): Y529 (UniProt); PMID 22801373
- Lyn (Lyn proto-oncogene, Src family tyrosine kinase): Y508 (UniProt); PMID 10415030
- Pip5k1c (phosphatidylinositol-4-phosphate 5-kinase, type 1 gamma): Y644 (UniProt); PMID 14691141
